Caption: Effects of pyrazoleamide treatment in P. falciparum. Our integrated model analysis suggests that a sublethal dose of pyrazoleamide (PYZ) caused a reduction in PfATP4 flux, disrupting the homeostasis of sodium ions (Na+) and protons (H+) and, ultimately, reducing the osmotic pressure. The model also indicated reduced uptake of amino acids (AA), such as isoleucine, and a decreased rate of protein synthesis in drug-treated parasites. We found that the parasites adjust carbohydrate metabolism to produce an osmolyte (MI) that can counter the effects of drug treatment. However, this metabolic adjustment results in decreased flux via PPP, consequently decreasing NADPH and PRPP, and exacerbating the effects of the drug by increasing oxidative stress. Hence, our results suggest that downstream consequences of metabolic adjustments contribute to the efficacy of pyrazoleamides in P. falciparum. AA amino acid, ADP adenosine diphosphate, ATP adenosine triphosphate, G6P glucose 6-phosphate, GLC D-glucose, Hb hemoglobin, MI myoinositol, NADPH nicotinamide adenine dinucleotide phosphate, Pi inorganic phosphate, PPP pentose phosphate pathway, PRPP 5-phosphoribosyl 1-pyrophosphate, tRNA transfer RNA.
Paper: Metabolic adjustments of blood-stage Plasmodium falciparum in response to sublethal pyrazoleamide exposure. Shivendra G. Tewari, et al. Sci Rep. 2022;12:1167. PMC8782945, F5
Pathway figure: Metabolic adjustments of blood-stage Plasmodium falciparum in response to sublethal pyrazoleamide exposure
